MNXR139382: 2,4-dihydroxy-6-(N'-ethyl)amino-1,3,5-triazine ethylaminohydrolase

Reaction: cyanurate + ethylamine = N-ethylammelide + H(+) + H2O
Mass and charge balanced.
Compounds:
- cyanurate (MNXM1100781; chebi:38028), C3H3N3O3, charge 0, SMILES OC1=NC(O)=NC(O)=N1
- ethylamine (MNXM924; chebi:566789), C2H8N, charge 1, SMILES CC[NH3+]
- N-ethylammelide (MNXM1103722; chebi:27900), C5H8N4O2, charge 0, SMILES CCNC1=NC(O)=NC(O)=N1
- H(+) (MNXM1; mnx:PROTON), H, charge 1, SMILES [H+]
- H2O (WATER; mnx:WATER), H2O, charge 0, SMILES [H]O[H]
EC numbers: 3.5.4.-; 3.5.99; 3.5.99.-

The same reaction in each source database:
- KEGG R05573 (2,4-dihydroxy-6-(N'-ethyl)amino-1,3,5-triazine ethylaminohydrolase): N-Ethylammelide + H2O <=> Cyanuric acid + Ethylamine
- MetaCyc R467-RXN: H+ + N-ethylammelide + H2O => cyanuric acid + ethylamine
- ModelSEED rxn03858 (2,4-Dihydroxy-6-(N'-ethyl)amino-1,3,5-triazine ethylaminohydrolase; R05573): H2O + H+ + 2,4-Dihydroxy-6-(N'-ethyl)amino-1,3,5-triazine = Ethylamine + Cyanuric acid
